BDH2 (SGD:S000000057)
Organism: Saccharomyces cerevisiae S288C
Type: Gene Ontology causal activity model

Annotated activities:
- BDH2 has no recorded biological process [no data found: GO_REF:0000015]
- BDH2 has oxidoreductase activity, acting on the CH-OH group of donors, NAD or NADP as acceptor [sequence similarity: PMID 10938079]
- BDH2 has zinc ion binding [automatically integrated combinatorial: PMID 30358795]
Other statements:
- BDH2 (located in cytoplasm) [high throughput direct assay: PMID 14562095]
- BDH2 (located in nucleus) [high throughput direct assay: PMID 14562095]